Pathway: protoporphyrin-IX biosynthesis
Organism: Anoxybacillus flavithermus (strain DSM 21510 / WK1)

Class: Porphyrin-containing compound metabolism

Sub-pathway: 5-aminolevulinate from L-glutamyl-tRNA(Glu)
Step 2 of 2: Glutamate-1-semialdehyde 2,1-aminomutase 1, gene hemL1 (Aflv_0363), UniProt B7GIK0, EC 5.4.3.8
  (S)-4-amino-5-oxopentanoate = 5-aminolevulinate [RHEA:14265]
  Cofactors: pyridoxal 5'-phosphate
  Location: Cytoplasm
  Evidence for the pathway: by sequence model
Step 2 of 2: Glutamate-1-semialdehyde 2,1-aminomutase 2, gene hemL2 (Aflv_0610), UniProt B7GH35, EC 5.4.3.8
  (S)-4-amino-5-oxopentanoate = 5-aminolevulinate [RHEA:14265]
  Cofactors: pyridoxal 5'-phosphate
  Location: Cytoplasm
  Evidence for the pathway: by sequence model
